Curated chemical-gene interactions, Comparative Toxicogenomics Database
Organism: Homo sapiens

The compound results in increased expression of mRNA:
- COL1A1, COL4A2, CRABP2, FOXA1, GATA6, IVL, KRT18, KRT19, KRT7, KRT8, MEIS1, MEIS2, MEOX1, MUC5AC, OLR1, PLAAT4, RARA, RARRES1, TGM2 (PMID 17034753)

The compound results in decreased expression of mRNA:
- FAS, MCL1 (PMID 17034753)

The compound affects the expression of mRNA:
- CDH1 (PMID 17034753)

The compound results in increased expression of protein:
- ITGAM (PMID 9581846)

Effects on cell and tissue processes:
- the compound affects PML body organization, in Cell Line, Tumor (PMID 9581846)
- the compound results in increased positive regulation of granulocyte differentiation, in Cell Line, Tumor (PMID 9581846)
- [the compound results in increased positive regulation of granulocyte differentiation] which results in increased expression of ITGAM protein, in Cell Line, Tumor (PMID 9581846)
- [[the compound results in increased positive regulation of granulocyte differentiation] which results in increased retinol metabolic process] which results in increased abundance of the compound, in Cell Line, Tumor (PMID 9581846)

Compound: 4-oxoretinol (MeSH C041819)
